MNXR181063: alcohol dehydrogenase [NAD(P)+]

Reaction: NADH (MNXM10) + (2E,6E)-farnesal (MNXM1368735) + H(+) (MNXM1) = (3R,6E)-nerolidol (MNXM4176) + NAD(+) (MNXM8)
Mass and charge balanced.
Compounds:
- NADH (MNXM10; chebi:57945), C21H27N7O14P2, charge -2, SMILES NC(=O)C1=CN([C@@H]2O[C@H](COP(=O)([O-])OP(=O)([O-])OC[C@H]3O[C@@H](N4C=NC5=C4N=CN=C5N)[C@H](O)[C@@H]3O)[C@@H](O)[C@H]2O)C=CC1
- (2E,6E)-farnesal (MNXM1368735; chebi:15894), C15H24O, charge 0, SMILES CC(C)=CCC/C(C)=C/CC/C(C)=C/C=O
- H(+) (MNXM1; mnx:PROTON), H, charge 1, SMILES [H+]
- (3R,6E)-nerolidol (MNXM4176; chebi:59959), C15H26O, charge 0, SMILES C=C[C@](C)(O)CC/C=C(\C)CCC=C(C)C
- NAD(+) (MNXM8; chebi:57540), C21H26N7O14P2, charge -1, SMILES NC(=O)C1=CC=C[N+]([C@@H]2O[C@H](COP(=O)([O-])OP(=O)([O-])OC[C@H]3O[C@@H](N4C=NC5=C4N=CN=C5N)[C@H](O)[C@@H]3O)[C@@H](O)[C@H]2O)=C1
EC numbers: 1.1.1.71 (alcohol dehydrogenase [NAD(P)(+)])

The same reaction in each source database:
- ModelSEED rxn35727 (alcohol dehydrogenase [NAD(P)+]; ALCOHOL-DEHYDROGENASE-NADP+-RXN.c.metaexp.2-TRANS6-TRANS-FARNESAL_CPD-8843_NAD_NADH; alcohol dehydrogenase [NAD(P)]; alcohol:NAD(P)+ oxidoreductase; aldehyde reductase (NADPH/NADH); retinal reductase): NAD + (3R,6E)-Nerolidol = NADH + H+ + 2-trans,6-trans-Farnesal
